Glycerol-3-phosphate O-acyltransferase 

Organism: Saccharomyces cerevisiae S288C

Reactions catalysed
Glycerol 3-phosphate + oleoyl-CoA => Coenzyme A + 1-oleyl-2-lyso-phosphatidate
Glycerone phosphate + oleoyl-CoA => Coenzyme A + 1-oleoyl-2-lyso-glycerone phosphate
Glycerol 3-phosphate + (2E)-Hexadecenoyl-CoA => Coenzyme A + 1-palmitoylglycerol 3-phosphate
Glycerone phosphate + Palmityl-CoA <=> Coenzyme A + 1-palmitoylglycerone 3-phosphate
Glycerol 3-phosphate + Long-chain fatty acyl-CoA  => Coenzyme A + LysoPA(16:0/0:0)
Glycerol 3-phosphate + Long-chain fatty acyl-CoA  => Coenzyme A + LysoPA(10:0/0:0)
Glycerol 3-phosphate + Long-chain fatty acyl-CoA  => Coenzyme A + LysoPA(12:0/0:0)
Glycerol 3-phosphate + Long-chain fatty acyl-CoA  => Coenzyme A + LysoPA(14:0/0:0)
Glycerol 3-phosphate + Long-chain fatty acyl-CoA  => Coenzyme A + LysoPA(14:1(9Z)/0:0)
Glycerol 3-phosphate + Long-chain fatty acyl-CoA  => Coenzyme A + LysoPA(15:0/0:0)
Glycerol 3-phosphate + Long-chain fatty acyl-CoA  => Coenzyme A + LysoPA(15:1(9Z)/0:0)
Glycerol 3-phosphate + Long-chain fatty acyl-CoA  => Coenzyme A + LysoPA(18:0/0:0)
Long-chain fatty acyl-CoA  + Glycerol 3-phosphate => Coenzyme A + 1-Acyl-sn-glycerol 3-phosphate 
CoA1 + Glycerol 3-phosphate => Coenzyme A + LysoPA(16:0/0:0)
Decanoyl-CoA + Glycerol 3-phosphate => Coenzyme A + LysoPA(16:0/0:0)
Decanoyl-CoA + Glycerol 3-phosphate => Coenzyme A + LysoPA(10:0/0:0)
Lauroyl-CoA + Glycerol 3-phosphate => Coenzyme A + LysoPA(12:0/0:0)
Oleoyl-CoA + Glycerol 3-phosphate => Coenzyme A + LysoPA(18:1(9Z)/0:0)
Tetradecanoyl-CoA  + Glycerol 3-phosphate => Coenzyme A + LysoPA(14:0/0:0)
(11Z)-Tetradecenoyl-CoA + Glycerol 3-phosphate => Coenzyme A + LysoPA(14:1(11Z)/0:0)
Myristoleoyl-CoA + Glycerol 3-phosphate => Coenzyme A + LysoPA(14:1(9Z)/0:0)
Pentadecanoyl-CoA + Glycerol 3-phosphate => Coenzyme A + LysoPA(15:0/0:0)
(11Z)-Pentadecenoyl-CoA + Glycerol 3-phosphate => Coenzyme A + LysoPA(15:1(11Z)/0:0)
(9Z)-Pentadecenoyl-CoA + Glycerol 3-phosphate => Coenzyme A + LysoPA(15:1(9Z)/0:0)
Palmityl-CoA + Glycerol 3-phosphate => Coenzyme A + LysoPA(16:0/0:0)
(11Z)-Hexadecenoyl-CoA + Glycerol 3-phosphate => Coenzyme A + LysoPA(16:1(11Z)/0:0)
Palmitoleyl-CoA + Glycerol 3-phosphate => Coenzyme A + LysoPA(16:1(9Z)/0:0)
Glycerol 3-phosphate + Fatty Acid => Coenzyme A + 1-Acyl-sn-glycerol 3-phosphate 
Acyl-CoA + Glycerol 3-phosphate => Coenzyme A + 1-Acyl-sn-glycerol 3-phosphate 
Stearoyl-CoA + Glycerol 3-phosphate => Coenzyme A + LysoPA(18:0/0:0)

Subunits
Glycerol-3-phosphate O-acyltransferase 2 (GPT2, UniProt P36148), EC 2.3.1.15; 2.3.1.42. G-3-P/dihydroxyacetone phosphate dual substrate-specific sn-1 acyltransferase.
Glycerol-3-phosphate O-acyltransferase 1 (SCT1, UniProt P32784), EC 2.3.1.15; 2.3.1.42. G-3-P/dihydroxyacetone phosphate dual substrate-specific sn-1 acyltransferase.